Operon: ykzS to ykvT operon
Species: Bacillus subtilis 168
Database: SubtiWiki

Genes in order:
1. ykzS (BSU_13819): unknown
2. ykvT (BSU_13820): unknown

Activated by: walR
